MNXR185751: beta-galactosidase

Reaction: D-galactose (MNXM1108176) + H(+) (MNXM1) + 4-nitrophenol (MNXM526) = 4-nitrophenyl-beta-D-galactoside (MNXM166459) + H2O (WATER)
Mass and charge balanced.
Compounds:
- D-galactose (MNXM1108176; chebi:4139), C6H12O6, charge 0, SMILES OC[C@H]1OC(O)[C@H](O)[C@@H](O)[C@H]1O
- H(+) (MNXM1; mnx:PROTON), H, charge 1, SMILES [H+]
- 4-nitrophenol (MNXM526; chebi:57917), C6H4NO3, charge -1, SMILES O=[N+]([O-])C1=CC=C([O-])C=C1
- 4-nitrophenyl-beta-D-galactoside (MNXM166459; chebi:355715), C12H15NO8, charge 0, SMILES O=[N+]([O-])C1=CC=C(O[C@@H]2O[C@H](CO)[C@H](O)[C@H](O)[C@H]2O)C=C1
- H2O (WATER; mnx:WATER), H2O, charge 0, SMILES [H]O[H]
EC numbers: 3.2.1.23 (beta-galactosidase)

The same reaction in each source database:
- MetaCyc RXN-19765: 4-nitrophenyl-beta-D-galactoside + H2O => 4-nitrophenol + D-galactopyranose + H+
- ModelSEED rxn44483: H2O + 4-Nitrophenol-alpha-D-galactopyranoside = Galactose + PNP
